Biosynthesis of N-acyl glycine in Bacteroides fragilis 638R

Organism: Bacteroides fragilis 638R (NCBI taxon 862962)
Biosynthetic class: other
Locus: FQ312004.1, positions 350270-352132
Annotation: completeness unknown, quality questionable.

Compounds
N-acyl glycine

Genes, in cluster order
BF638R_0326 (CBW20927.1; 272 aa, + strand): conserved hypothetical protein
hlyA (BF638R_0327, CBW20928.1; 337 aa, + strand): putative hemolysin A

References: PMID 28854168